Caption: mTOR-independent pathway, with multiple drug targets acting at various places in this pathway that induce autophagy.
Paper: Autophagy, a guardian against neurodegeneration. Moisés García-Arencibia, et al. Semin Cell Dev Biol. 2010 Sep;21(7):691-698. PMC2938570, Fig. 2
Pathway figure: mTOR-independent pathway, with multiple drug targets acting at various places in this pathway that induce autophagy
